Regulon: LiuR regulon
Organism: Erythrobacter litoralis HTCC2594
Source: RegPrecise 3
Regulator type: Transcription factor
Regulation mode: repressor
Size: 15 genes in 7 operons
Method: comparative genomics reconstruction; positions are relative to the first gene's start codon
Biological process: Branched-chain amino acid degradation
Regulator family: MerR
Regulator locus tag: ELI_05890
Regulog: LiuR - Sphingomonadales

Regulated operons:
Operon acdB
  Site: CTTTACGAAAACGTCAAC at -60 (score 5.5)
  acdB (ELI_00045): 3-ketoacyl-CoA thiolase (EC 2.3.1.16) @ Acetyl-CoA acetyltransferase (EC 2.3.1.9)
Operon etfB-etfA
  Sites: CTTGACGTTTACGTAAAC at -78 (score 6); GTTTACGTAAACGCAAGC at -72 (score 5.7)
  etfB (ELI_13505): Electron transfer flavoprotein, beta subunit
  etfA (ELI_13500): Electron transfer flavoprotein, alpha subunit
Operon ELI_08825
  Site: GTTGACGGGCGCGTAAAG at -71 (score 5.1)
  ELI_08825: Possible 3-oxo-(Acyl) acyl carrier protein reductase
Operon acdA3-ELI_01480-acdB4
  Site: GTTGACGCAAACGTAAGG at -58 (score 5.6)
  acdA3 (ELI_01475): 3-ketoacyl-CoA thiolase (EC 2.3.1.16) @ Acetyl-CoA acetyltransferase (EC 2.3.1.9)
  ELI_01480: 3-hydroxyacyl-CoA dehydrogenase [isoleucine degradation] (EC 1.1.1.35)
  acdB4 (ELI_01485): Enoyl-CoA hydratase [valine degradation] (EC 4.2.1.17)
Operon acdA-ELI_00055-acdH3
  Site: GTTGACGTTTTCGTAAAG at -73 (score 5.7)
  acdA (ELI_00050): Enoyl-CoA hydratase (EC 4.2.1.17)
  ELI_00055: Alpha-methylacyl-CoA racemase (EC 5.1.99.4)
  acdH3 (ELI_00060): Acyl-CoA dehydrogenase, short-chain specific (EC 1.3.99.2)
Operon liuR-acdH
  Sites: CTTGACCTTTACGTAAAG at -37 (score 5.3); CTTTACGTAAAGGGCATG at -31 (score 4.7)
  liuR (ELI_05890): Predicted transcriptional regulator LiuR of leucine degradation pathway, MerR family
  acdH (ELI_05895): Acyl-CoA dehydrogenase (EC 1.3.99.3)
Operon acdQ-acdP-ELI_09595
  Site: CCTAACGTTAGCGTCAAG at -44 (score 5.1)
  acdQ (ELI_09605): Acyl-CoA dehydrogenases
  acdP (ELI_09600): Acyl-CoA dehydrogenase family protein
  ELI_09595: short-chain dehydrogenase/reductase SDR
